Pathway figure: Biosynthetic pathway of branched-chain fatty acids from branched-chain amino acids
Paper: Branched-Chain Fatty Acids—An Underexplored Class of Dairy-Derived Fatty Acids. Victoria M. Taormina, et al. Nutrients. 2020 Sep;12(9):2875. PMC7551613, F2

Caption: Biosynthetic pathway of branched-chain fatty acids from branched-chain amino acids. BCAT: branched-chain amino acid transferase (BCAT) enzyme. BKD: branched-chain-α-ketoacid dehydrogenase.
